Ubiquinone biosynthesis in Brucella suis (strain ATCC 23445 / NCTC 10510)

Class: Cofactor biosynthesis

Member: Ubiquinone/menaquinone biosynthesis C-methyltransferase UbiE, gene ubiE (BSUIS_B1061), UniProt A9WW74, EC 2.1.1.163, 2.1.1.201
  a 2-demethylmenaquinol + S-adenosyl-L-methionine = a menaquinol + S-adenosyl-L-homocysteine + H(+) [RHEA:42640]
  a 2-methoxy-6-(all-trans-polyprenyl)benzene-1,4-diol + S-adenosyl-L-methionine = a 5-methoxy-2-methyl-3-(all-trans-polyprenyl)benzene-1,4-diol + S-adenosyl-L-homocysteine + H(+) [RHEA:28286]
  Function: Methyltransferase required for the conversion of demethylmenaquinol (DMKH2) to menaquinol (MKH2) and the conversion of 2-polyprenyl-6-methoxy-1,4-benzoquinol (DDMQH2) to 2-polyprenyl-3-methyl-6-methoxy-1,4-benzoquinol (DMQH2).
  Evidence for the pathway: by sequence model
Member: Ubiquinone biosynthesis O-methyltransferase, gene ubiG (BSUIS_A1713), UniProt B0CIC6, EC 2.1.1.222, 2.1.1.64
  a 3-demethylubiquinol + S-adenosyl-L-methionine = a ubiquinol + S-adenosyl-L-homocysteine + H(+) [RHEA:44380]
  a 3-(all-trans-polyprenyl)benzene-1,2-diol + S-adenosyl-L-methionine = a 2-methoxy-6-(all-trans-polyprenyl)phenol + S-adenosyl-L-homocysteine + H(+) [RHEA:31411]
  Evidence for the pathway: by sequence model
